MNXR198999: 2-hydroxyacyl-CoA lyase

Reaction: (2R)-2-Hydroxy-long-chain fatty acyl-CoA (MNXM1562493) = Long-chain fatty aldehyde (MNXM1562494) + formyl-CoA (MNXM738242)
Not balanced or not checked.
Compounds:
- (2R)-2-Hydroxy-long-chain fatty acyl-CoA (MNXM1562493; keggC:C22405), C23H37N7O18P3S*, charge 0, SMILES [*][C@@H](O)C(=O)SCCNC(=O)CCNC(=O)[C@H](O)C(C)(C)COP(=O)(O)OP(=O)(O)OC[C@H]1O[C@@H](N2C=NC3=C2N=CN=C3N)[C@H](O)[C@@H]1OP(=O)(O)O
- Long-chain fatty aldehyde (MNXM1562494; keggC:C22406), CHO*, charge 0, SMILES [*]C=O
- formyl-CoA (MNXM738242; chebi:57376), C22H32N7O17P3S, charge -4, SMILES CC(C)(COP(=O)([O-])OP(=O)([O-])OC[C@H]1O[C@@H](N2C=NC3=C2N=CN=C3N)[C@H](O)[C@@H]1OP(=O)([O-])[O-])[C@@H](O)C(=O)NCCC(=O)NCCSC=O
EC numbers: 4.1.2.63 (2-hydroxyacyl-CoA lyase)

The same reaction in each source database:
- KEGG R12800: (2R)-2-Hydroxy-long-chain fatty acyl-CoA <=> Long-chain fatty aldehyde + Formyl-CoA
